An enzyme

Reaction:
- acetyl-CoA + oxalate = acetate + oxalyl-CoA

Reactions in KEGG:
- Acetyl-CoA + Oxalate <=> Acetate + Oxalyl-CoA (R10614)

Substrates:
- acetyl-CoA; oxalate

Products:
- acetate; oxalyl-CoA

The enzyme described above: CoA:oxalate CoA-transferase
EC 2.8.3.19
Class: Transferases > Transferring sulfur-containing groups > CoA-transferases
Systematic name: acetyl-CoA:oxalate CoA-transferase
Also called: acetyl-coenzyme A transferase; acetyl-CoA oxalate CoA-transferase; ACOCT; YfdE; UctC

Comment:
- The enzymes characterized from the bacteria Escherichia coli and Acetobacter aceti can also use formyl-CoA and oxalate (EC 2.8.3.16, formyl-CoA transferase) or formyl-CoA and acetate, with significantly reduced specific activities.

Orthologs:
- CoA:oxalate CoA-transferase (uctC, K18702): E. coli yfdE

History:
- EC 2.8.3.19 created 2013

References:
- Mullins EA et al. Function and X-ray crystal structure of Escherichia coli YfdE. PLoS One 8:e67901 (2013) PMID:23935849
